# (LAraf)2 (Xyl)7
KEGG glycan G02248

[Properties]
  Mass: 1207.1
  Composition: (LAraf)2 (Xyl)7

[Cross-references]
  CCSD
  GlyTouCan: G34430KU
  JCGGDB: JCGG-STR027568
